# FadP regulon

Organism: Burkholderia mallei ATCC 23344
Source: RegPrecise 3
Regulator type: Transcription factor
Size: 12 genes in 5 operons
Method: comparative genomics reconstruction; positions are relative to the first gene's start codon

Regulated operons:
Operon fadP-acdH-acdB-acdA-echH
  Site: TAGTACGGCCGTTCGA at -52 (score 5.3)
  fadP (BMA0196): Predicted transcriptional regulator for fatty acid degradation FadP, TetR family
  acdH (BMA0197): Acyl-CoA dehydrogenase (EC 1.3.99.3)
  acdB (BMA0198): Enoyl-CoA hydratase (EC 4.2.1.17) / 3,2-trans-enoyl-CoA isomerase (EC 5.3.3.8) / 3-hydroxyacyl-CoA dehydrogenase (EC 1.1.1.35)
  acdA (BMA0199): 3-ketoacyl-CoA thiolase (EC 2.3.1.16) @ Acetyl-CoA acetyltransferase (EC 2.3.1.9)
  echH (BMA0200): Enoyl-CoA hydratase (EC 4.2.1.17)
Operon fadB-pncA-fadA
  Site: TTGAACGACCGTTCTT at -148 (score 5.4)
  fadB (BMA1438): Enoyl-CoA hydratase (EC 4.2.1.17) / Delta(3)-cis-delta(2)-trans-enoyl-CoA isomerase (EC 5.3.3.8) / 3-hydroxyacyl-CoA dehydrogenase (EC 1.1.1.35) / 3-hydroxybutyryl-CoA epimerase (EC 5.1.2.3)
  pncA (BMA1437): Nicotinamidase (EC 3.5.1.19)
  fadA (BMA1436): 3-ketoacyl-CoA thiolase (EC 2.3.1.16)
Operon etfB-etfA
  Site: TAGAACGACCGTTCGC at -147 (score 5.6)
  etfB (BMA0411): Electron transfer flavoprotein, beta subunit
  etfA (BMA0410): Electron transfer flavoprotein, alpha subunit
Operon etfD
  Site: TAGAACGATCGTGCTA at -104 (score 5.7)
  etfD (BMA1116): Electron transfer flavoprotein-ubiquinone oxidoreductase (EC 1.5.5.1)
Operon BMA1813
  Site: TAGCACGGTCGTTCAA at -60 (score 5.4)
  BMA1813: Conserved hypothetical protein DUF1178

Biological process: Fatty acid degradation
Regulator family: TetR
Regulator locus tag: BMA0196
Regulog: FadP - Burkholderia
